Organism: Homo sapiens
Source: DIANA-TarBase

Experimentally supported targets (186):
ADGRV1, AGO2, AKAP11, ANKRD42, ANKRD44, ANLN, ARL2BP, ARPP19, ASH1L, ATG12, BDP1, BIRC3, BLOC1S6, BLTP3B, BNIP3, BRD1, BTAF1, C5orf24, CAB39, CAMSAP2, CBL, CCDC117, CD164, CDKN1B, CEP57,
CFAP97, CFL2, CLCC1, CLIC4, CMTR2, CNEP1R1, COPS2, CPEB4, CRKL, CRTAP, DDB2, DDX21, DDX3Y, DESI1, DHX29, DUSP1, EEA1, EFR3A, EIF3J, EIF4B, ELK4, ERBIN, ERRFI1, ETS1, FAM199X,
FAM8A1, FBLN5, FBXL3, FBXW11, FNDC3B, GABPB1, GATM, GDAP2, GFPT1, GLS, GOLIM4, GPBP1, GRIA3, GSE1, GSKIP, GTF2E1, HSPA13, HTT, INO80D, ITSN2, JUN, KDM7A, KRAS, KRR1, KRT80,
LARP1B, LGALS8, LMAN1, LNPEP, MARCHF6, MARCHF8, MARCKS, MGA, MGAT3, MIEF1, MMD, MYO9A, MYZAP, NAP1L2, NAP1L5, NCOR2, NDFIP2, NECTIN4, NEDD1, NIN, NPNT, NR5A2, NRBP1, NUP58, OGT,
OSBPL8, OSTM1, PAIP2, PAN2, PCBP1, PCLAF, PDCD4, PEAK1, PHC3, PHF10, PIM2, PLCG1, PLK2, POMZP3, PPP1CB, PPP1R3D, PRDM2, PRKCSH, RAB4A, RANBP2, RBAK, RBM12B, RDX, REPS1, RHOA,
RIC1, RND3, RNF139, RNF168, RO60, RSU1, RTN4, SAR1B, SCD, SDE2, SEC23A, SECISBP2L, SEPSECS, SERPINI1, SKP1, SLC30A5, SLC67A2, SMIM15, SMURF2, SNX13, SPATS2L, SPPL3, ST7, STK17B, STX16,
STX17, TAF7, TBP, TCF7L2, TGS1, THNSL1, TIMP2, TM9SF3, TMED10, TMEM123, TMEM64, TMX4, TNPO1, TPCN1, TPD52, TRAPPC8, TRIM59, TTC3, UBE2R2, UGP2, USP9X, UTP23, VAT1L, VMP1, YES1,
YIF1B, ZBTB38, ZC3H4, ZEB1, ZFAND6, ZMAT3, ZNF217, ZNF431, ZNF512B, ZNF638, ZYG11B

microRNA: hsa-miR-200b-3p
